Regulon: AgaR regulon
Species: Shewanella amazonensis SB2B
Database: RegPrecise 3
Biological process: N-acetylgalactosamine utilization
Effector: N-acetylgalactosamine-6-phosphate; Galactosamine-6-phosphate
Regulator family: DeoR
Regulator locus tag: Sama_1193
Regulog: AgaR - Shewanellaceae
Regulator type: Transcription factor
Regulation mode: repressor
Size: 8 genes in 2 operons
Method: comparative genomics reconstruction; positions are relative to the first gene's start codon

Regulated operons:
- omp_aga. Site: GAAAGAAAATAAAAG at -151 (score 4.6). Genes: omp_aga (Sama_1192): TonB-dependent receptor possibly related to N-acetylgalactosamine uptake through the outer membrane.
- agaR-agaO-agaZ-agaS-agaK-agaA-II-agaP. Site: GAAACCTATTGAAAG at -67 (score 5.6). Genes: agaR (Sama_1193): Transcriptional repressor of N-acetylgalactosamine utilization, DeoR family; agaO (Sama_1194): Secreted alpha-N-acetylgalactosaminidase (EC 3.2.1.49), GH109 family; agaZ (Sama_1195): Tagatose-6-phosphate kinase (EC 2.7.1.144); agaS (Sama_1196): Galactosamine-6-phosphate isomerase (EC 5.3.1.-); agaK (Sama_1197): N-acetylgalactosamine kinase, ROK-type (EC 2.7.1.157); agaA-II (Sama_1198): N-acetylgalactosamine-6-phosphate deacetylase, alternative (EC 3.5.1.25); agaP (Sama_1199): Predicted N-acetylgalactosamine permease, GGP family.
